Regulon: LexA regulon
Organism: Vibrio vulnificus CMCP6
Source: RegPrecise 3
Regulator type: Transcription factor
Regulation mode: repressor
Size: 25 genes in 18 operons
Method: comparative genomics reconstruction; positions are relative to the first gene's start codon
Biological process: SOS response
Effector: DNA damage
Regulator family: LexA
Regulator locus tag: VV1_1166
Regulog: LexA - Vibrionales

Regulated operons:
- lexA. Sites: TACTGGATATACTCACAGTT at -45 (score 5.4); AACTGTATAAAAAGACAGGT at -25 (score 5.6). Genes: lexA (VV1_1166): SOS-response repressor and protease LexA (EC 3.4.21.88).
- recA-recX. Site: CACTGTACAAATCAACAGTA at -104 (score 5.4). Genes: recA (VV1_1591): Recombinase A; recX (VV1_1592): Regulatory protein RecX.
- topB. Site: AACTGTCTATACATACAGTT at -87 (score 5.8). Genes: topB (VV1_3130): DNA topoisomerase III (EC 5.99.1.2).
- recN. Sites: TACTGTATAAAGAAACAGTA at -68 (score 6); TACTGAATTTATATACAGTA at -46 (score 5.7). Genes: recN (VV1_0367): DNA repair protein RecN.
- rmuC. Site: AACTGGACATTTATCCAGTA at -67 (score 5.7). Genes: rmuC (VV1_0910): DNA recombination protein RmuC.
- VC1191. Site: TACTGTATACACATACAGCA at -39 (score 5.6). Genes: VC1191 (VV1_2796): Superfamily II DNA and RNA helicase.
- uvrB. Site: GAGTGTATATTTATACAGTT at -48 (score 5.3). Genes: uvrB (VV1_3092): Excinuclease ABC subunit B.
- intIA. Site: GGCTGTATATATACACATAT at -75 (score 4.3). Genes: intIA (VV1_2401): Integron integrase IntI4.
- imuA-imuB-dnaE2. Site: TACTGTATGTATATACAGGT at -28 (score 5.8). Genes: imuA (VV1_2987): Predicted RecA/RadA recombinase; imuB (VV1_2988): DNA polymerase-like protein PA0670; dnaE2 (VV1_2989): DNA polymerase III alpha subunit (EC 2.7.7.7).
- VC1368. Sites: GACTGTATAAATGAACAGTA at -88 (score 5.5); TACTGAGTATACATACAGTT at -39 (score 5.4). Genes: VC1368 (VV1_2297): Conserved hypothetical protein.
- umuD-umuC. Site: AACTGTATATATGTACAGTT at -29 (score 5.9). Genes: umuD (VV1_0390): DNA polymerase V, subunit UmuD; umuC (VV1_0391): DNA polymerase V, subunit UmuC.
- recG-recG. Site: TCCTGTACAAAAACACAGCC at -65 (score 4.7). Genes: recG (VV1_0854): ATP-dependent DNA helicase RecG (EC 3.6.1.-); recG (VV1_0855): ATP-dependent DNA helicase RecG (EC 3.6.1.-).
- mutH. Site: TACTGTTTATTGATCCATGA at -163 (score 4.6). Genes: mutH (VV1_0521): DNA mismatch repair endonuclease MutH.
- dinB. Site: TACTGTGTTTTTGTCCAGTT at -37 (score 5.1). Genes: dinB (VV1_1830): DNA polymerase IV (EC 2.7.7.7).
- ruvA-ruvB-ruvB. Site: AACTGGATGTCTATCCAGTT at -63 (score 5.4). Genes: ruvA (VV1_2159): Holliday junction DNA helicase RuvA; ruvB (VV1_2160): Holliday junction DNA helicase RuvB; ruvB (VV1_2161): Holliday junction DNA helicase RuvB.
- uvrA. Site: AACTGTTTTTTTATCCAGTA at -88 (score 5.7). Genes: uvrA (VV1_1427): Excinuclease ABC subunit A.
- uvrD. Site: TTCTGTATAAATAACCAGTA at -30 (score 5.8). Genes: uvrD (VV1_0949): ATP-dependent DNA helicase II.
- yebG. Site: AGCTGTATAAACACACAGTA at -54 (score 5.6). Genes: yebG (VV1_1791): SOS regulon DNA damage-inducible protein.
